Organism: Homo sapiens
Source: OmniPath curated transcription factor targets

Targets, with the resources that list them (5):
- EPAS1 (endothelial PAS domain protein 1): KEGG
- ETS1 (ETS proto-oncogene 1, transcription factor): KEGG
- HLF (HLF transcription factor, PAR bZIP family member): KEGG
- MYC (MYC proto-oncogene, bHLH transcription factor): KEGG
- STAT3 (signal transducer and activator of transcription 3): KEGG

Transcription factor: VEGFD (vascular endothelial growth factor D)
